Anthocyanin-Rich Vegetables for Human Consumption—Focus on Potato, Sweetpotato and Tomato
Anthocyanin-Rich Vegetables for Human Consumption—Focus on Potato, Sweetpotato and Tomato. Autar K. Mattoo, et al. Int J Mol Sci. 2022 Mar;23(5):2634. PMC8910313, F2a

(a). Schematic representation of the anthocyanin biosynthetic pathway. CHS, chalcone synthase; CHI, chalcone isomerase; F3H, flavanone 3-hydroxylase; F3′H, flavonoid 3′-hydroxylase; F3′5′H, flavonoid 3′,5′-hydroxylase; DFR, dihydroflavonol 4-reductase; ANS, anthocyanidin synthase; UFGT, flavonoid 3-O-glucosyltransferase; FLS, flavonol synthase. The “*” means multiplication. After Liu et al. [] (thanks to Frontiers in Chemistry). (b). Glucosides of other anthocyanidins. Shown are peonidin made from cyanidin while delphinidin is converted to petunidin, which in turn is converted to malvinidin (thanks to Dr. Tahira Fatima for help with this figure. See above text for details).
